Pathway figure: Proposed biosynthetic pathway for UDP-d-ManNAc3NAcA in P
Paper: Biosynthesis of a Rare Di-N-Acetylated Sugar in the Lipopolysaccharides of both Pseudomonas aeruginosa and Bordetella pertussis Occurs via an Identical Scheme despite Different Gene Clusters . Erin L. Westman, et al. J Bacteriol. 2008 Sep;190(18):6060-6069. PMC2546786, F1

Caption: Proposed biosynthetic pathway for UDP-d-ManNAc3NAcA in P. aeruginosa serogroup O2 and B. pertussis. Protein names are indicated in bold for P. aeruginosa and in normal text for B. pertussis. WbpA is underlined to show that it lacks a B. pertussis homolog within the band A trisaccharide biosynthesis cluster.
